EC 2.6.1.58: phenylalanine(histidine) transaminase

Other names: phenylalanine(histidine) aminotransferase
Class: Transferases (EC 2.-.-.-) > Transferring nitrogenous groups (EC 2.6.-.-) > Transaminases (EC 2.6.1.-)
Reaction catalysed:
- L-phenylalanine + pyruvate = 3-phenylpyruvate + L-alanine
Rhea reactions: L-phenylalanine + pyruvate = 3-phenylpyruvate + L-alanine (RHEA:13053)
Comments:
- L-Histidine and L-tyrosine can act instead of L-phenylalanine; in the reverse reaction, L-methionine, L-serine and L-glutamine can replace L-alanine.
Cofactors recorded on its proteins: pyridoxal 5'-phosphate (1)
Pathways recorded on its proteins:
- Amino-acid degradation; L-phenylalanine degradation (1)

Swiss-Prot proteins (1 in 1 organisms):
- Atropa belladonna (Belladonna) (Deadly nightshade): ArAT4 (A0A0D3LQY6)
